EC 2.5.1.154: corrinoid adenosyltransferase EutT

Reaction catalysed:
- 2 cob(II)alamin + reduced [electron-transfer flavoprotein] + 2 ATP + 2 H2O = 2 adenosylcob(III)alamin + oxidized [electron-transfer flavoprotein] + 2 phosphate + 2 diphosphate + 3 H(+)
Comments:
- The corrinoid adenosylation pathway comprises three steps.
- (i) reduction of Co(III) within the corrinoid to Co(II) by a one-electron transfer. This can occur non-enzymically in the presence of dihydroflavin nucleotides or reduced flavoproteins.
- (ii) Co(II) is bound by corrinoid adenosyltransferase, resulting in displacement of the lower axial ligand by an aromatic residue. The reduction potential of the 4-coordinate Co(II) intermediate is raised by ~250 mV compared with the free compound, bringing it to within physiological range.
- This is followed by a second single-electron transfer from either free dihydroflavins or the reduced flavin cofactor of flavoproteins, resulting in reduction to Co(I).
- (iii) the Co(I) conducts a nucleophilic attack on the adenosyl moiety of ATP, resulting in transfer of the deoxyadenosyl group and oxidation of the cobalt atom to Co(III) state.
- Three types of corrinoid adenosyltransferases, not related by sequence, have been described. In the anaerobic bacterium Salmonella enterica they are encoded by the cobA gene (a housekeeping enzyme involved in both the de novo biosynthesis and the salvage of adenosylcobalamin), the pduO gene (involved in (S)-propane-1,2-diol utilization), and the eutT gene (involved in ethanolamine utilization).
- The first two types, which produce triphosphate, are classified as EC 2.5.1.17, while the EutT type hydrolyzes triphosphate to diphosphate and phosphate during catalysis and is thus classified separately.
Class: Transferases (EC 2.-.-.-) > Transferring alkyl or aryl groups, other than methyl groups (EC 2.5.-.-) > Transferring alkyl or aryl groups, other than methyl groups (EC 2.5.1.-)
Rhea reactions: 2 cob(II)inamide + reduced [electron-transfer flavoprotein] + 2 ATP + 2 H2O = 2 adenosylcob(III)inamide + oxidized [electron-transfer flavoprotein] + 2 phosphate + 2 diphosphate + 3 H(+) (RHEA:66824); 2 cob(II)alamin + reduced [electron-transfer flavoprotein] + 2 ATP + 2 H2O = 2 adenosylcob(III)alamin + oxidized [electron-transfer flavoprotein] + 2 phosphate + 2 diphosphate + 3 H(+) (RHEA:66828)
Cofactors recorded on its proteins: a divalent metal cation (3)
Pathways recorded on its proteins:
- Amine and polyamine degradation; ethanolamine degradation (3)

Swiss-Prot proteins (3 in 3 organisms):
- Escherichia coli (strain K12): eutT (P65643)
- Escherichia coli O6:H1 (strain CFT073 / ATCC 700928 / UPEC): eutT (P65644)
- Salmonella typhimurium (strain LT2 / SGSC1412 / ATCC 700720): eutT (Q9ZFV4)
